MNXR138991: nitric-oxide:ferricytochrome-c oxidoreductase

Reaction: nitrite (MNXM107) + 2 H(+) (MNXM1) + Ferrocytochrome c (MNXM731957) = nitric oxide (MNXM1107902) + Ferricytochrome c (MNXM731952) + H2O (WATER)
Mass and charge balanced.
EC numbers: 1.7.2.1 (nitrite reductase (NO-forming))

The same reaction in each source database:
- KEGG R00783 (nitric-oxide:ferricytochrome-c oxidoreductase): Nitric oxide + H2O + Ferricytochrome c <=> Nitrite + Ferrocytochrome c + H+
